Apoptosis
Organism: Gallus gallus. WikiPathways WP787.
This pathway was inferred from Homo sapiens pathway WP254 (r95107)] with a 83.0% conversion rate.
Classified as: regulatory pathway

Apoptosis is a distinct form of cell death that is functionally and morphologically different from necrosis. Nuclear chromatin condensation, cytoplasmic shrinking, dilated endoplasmic reticulum, and membrane blebbing characterize apoptosis in general. Mitochondria remain morphologically unchanged. In 1972 Kerr et al introduced the concept of apoptosis as a distinct form of "cell-death", and the mechanisms of various apoptotic pathways are still being revealed today.

Steps of the pathway:
- TNFSF6 -> FAS
- FAS -> CASP8
- CASP8 -> BID
- CASP8 -> CASP3
- CASP8 -> CASP7
- CASP8 -> CASP2
- BID -> mitochondria
- CFLAR -| (RIPK1, TRADD, FADD)
- (RIPK1, TRADD, FADD) -> CASP10
- (RIPK1, TRADD, FADD) -> CASP8
- CASP10 -> CASP6 (dashed line)
- LTA -> TNFRSF21:TNFRSF1B:TNFRSF25:TRADD:TNFRSF10B:TNFRSF1A complex
- TNFRSF21:TNFRSF1B:TNFRSF25:TRADD:TNFRSF10B:TNFRSF1A complex -> (RIPK1, TRADD, FADD) (stimulated by (TNFRSF1A, CRADD))
- TNFRSF21:TNFRSF1B:TNFRSF25:TRADD:TNFRSF10B:TNFRSF1A complex -> (TRAF3, TRAF1, TRAF2)
- TNFRSF21:TNFRSF1B:TNFRSF25:TRADD:TNFRSF10B:TNFRSF1A complex -> RIPK1
- (TRAF3, TRAF1, TRAF2) -> MAP3K1
- MAP3K1 -> MAP2K4
- MAP2K4 -> MAPK10
- MAPK10 -> JUN
- RIPK1 -> (RELA, NFKB1)
- (RELA, NFKB1) -> Apoptosis
- (RELA, NFKB1) -| Apoptosis
- TNFSF10 -> TNFRSF21:TNFRSF1B:TNFRSF25:TRADD:TNFRSF10B:TNFRSF1A complex
- TNF -> TNFRSF21:TNFRSF1B:TNFRSF25:TRADD:TNFRSF10B:TNFRSF1A complex
- GZMB -> CASP3 (stimulated by PRF1)
- CASP4 -> CASP3
- SCAF11 -> CASP1 (dashed line)
- SCAF11 -> CASP3
- CASP1 -> CASP3
- IGF1R -> PIK3R1
- PIK3R1 -> AKT1
- AKT1 -> BAD
- BAK1 -| (BCL2L2, BCL2, BCL2L1, MCL1)
- (BCL2L2, BCL2, BCL2L1, MCL1) -| mitochondria
- BCL2L11 -> mitochondria
- MIR29A -| PIK3R1 (PMID 19079265)
- (BIRC2, BIRC3) is linked to (TRAF3, TRAF1, TRAF2)
- (BIRC2, BIRC3) is linked to Casp
- BNIP3L -> mitochondria
- BAD -> mitochondria
- HRK -> mitochondria
- (CHUK, IKBKB, IKBKG) -> (NFKB1, RELA, NFKBIB, NFKBIE, NFKBIA)
- (NFKB1, RELA, NFKBIB, NFKBIE, NFKBIA) -> Degradation (NFKBIA, NFKBIB, NFKBIE)
- (NFKB1, RELA, NFKBIB, NFKBIE, NFKBIA) -> (RELA, NFKB1)
- Degradation (NFKBIA, NFKBIB, NFKBIE) is linked to p
- DIABLO [mitochondria] -| (BIRC5, BIRC4)
- (BIRC5, BIRC4) -| CASP7
- (BIRC5, BIRC4) -| CASP9
- CASP9 -> CASP3
- CASP9 -> CASP2
- (MIR29B1, MIR29B2) -| MCL1 (PMID 17404574)
- CYCS [mitochondria] -> APAF1
- APAF1 -> CASP9
- HELLS -| Apoptosis
- MYC -> BAX
- MYC -> TP53
- MYC -> CDKN2A
- BAX -> mitochondria
- TP53 -> BAX
- TP53 -> (PMAIP1, BBC3, BOK)
- (PMAIP1, BBC3, BOK) -> Mitochondrion [mitochondria]
- CDKN2A -| MDM2
- MDM2 -| TP53 (PMID 17914240)
- DFFA -| CAD
- CAD -> DNA Fragmentation

Also drawn, without a connecting line: p53 Related (TP73, TP63); (IGF2, IGF-I); Interferon regulatory factors (IRF1, IRF2, IRF6, IRF5, IRF3, IRF7, IRF4)

Gene products (79): MIR29B1, MIR29A, PMAIP1, CASP9, MDM2, BAK1, TRAF3, IRF1, NFKB1, FAS, BIRC2, DIABLO, AKT1, GZMB, TNFRSF21, NFKBIA, CASP1, RIPK1, IRF2, NFKBIB, CASP4, IRF6, CASP3, PRF1, TNFRSF1A, IGF1R, RELA, CHUK, APAF1, TNFRSF1B, CASP10, BIRC3, BID, TNFRSF25, MAPK10, TRAF1, IKBKB, IRF5, DFFA, CYCS, CASP2, TP73, SCAF11, CASP7, MYC, IGF2, CRADD, IKBKG, BOK, TRAF2, CFLAR, PIK3R1, TRADD, BIRC5, IGF-I, TNFRSF10B, JUN, BNIP3L, CAD, BCL2, IRF7, BCL2L1, IRF4, NFKBIE, TP53, MAP2K4, CDKN2A, CASP8, BIRC4, TNFSF6, TNFSF10, HELLS, FADD, MCL1, CASP6, BCL2L11, MAP3K1, TP63, MIR29B2

Diagram labels: Fas Ligand; IGF1R signaling pathway
Literature for components:
- TP53: PMID 10618704
References:
- Lakin ND et al. (1999) Regulation of p53 in response to DNA damage. Oncogene. PMID 10618704
- Park SY et al. (2009) miR-29 miRNAs activate p53 by targeting p85 alpha and CDC42. Nat Struct Mol Biol. PMID 19079265
- Mott JL et al. (2007) mir-29 regulates Mcl-1 protein expression and apoptosis. Oncogene. PMID 17404574
- Bose I et al. (2007) The p53-MDM2 network: from oscillations to apoptosis. J Biosci. PMID 17914240